5-((2,4-dioxo-5-thiazolidinyl)methyl)-2-methoxy-N-((4-(trifluoromethyl)phenyl)methyl)benzamide
Rattus norvegicus, Comparative Toxicogenomics Database, MeSH C116017

Interactions in context:
- 5-((2,4-dioxo-5-thiazolidinyl)methyl)-2-methoxy-N-((4-(trifluoromethyl)phenyl)methyl)benzamide binds to and results in increased activity of PPARA protein (PMID 9836514)
